UBR5 (Homo sapiens): relations recorded in PhosphoSitePlus

UBR5 has its phosphorylation controlled by ATM [PMID 17478428, 21983960]; RPS6KA1 [PMID 18669648, 19690332, 20736484, 21857030, 21924388, 21983960 and 7 more].